# Gucy1b2
Organism: Mus musculus
Protein name: Guanylate cyclase soluble subunit beta-2

Ligands in cell-cell communication lists:
CO (made or released through 1+1): listed by NeuronChatDB; Gas-gas-effector
Carbon monoxide: listed by MEBOCOST; metabolite enzyme
NO (made or released through 1+1+1): listed by NeuronChatDB; Gas-gas-effector
Nitric oxide: listed by MEBOCOST; metabolite enzyme